Cdk5rap3 (MGI:MGI:1933126)
GO-CAM causal activity model. Organism: Mus musculus.

Annotated activities:
- Cdk5rap3 acts causally upstream of or within positive regulation of transcription by RNA polymerase II [genetic interaction: PMID 16012757]
- Cdk5rap3 acts causally upstream of or within protein ufmylation [sequence orthology: PMID 23152784]
- Cdk5rap3 has protein binding; input Crebbp [physical interaction: PMID 16012757]
- Cdk5rap3 has ubiquitin-like protein ligase binding [sequence orthology: PMID 20531390]
Other statements:
- Cdk5rap3 (located in cytoplasm) [sequence orthology: PMID 20531390]
- Cdk5rap3 (part of protein-containing complex) [sequence orthology: PMID 20531390]